Reaction: 20-OH-10,11-dihydro-leukotriene B4 (MNXM163164) + H(+) (MNXM1) + O2 (MNXM735438) + NADPH (MNXM738702) = NADP(+) (MNXM5) + 10,11-dihydro-20-dihydroxy-LTB4 (MNXM739706) + H2O (WATER)
Mass and charge balanced.
Compounds:
- 20-OH-10,11-dihydro-leukotriene B4 (MNXM163164; biggM:CE4989), C20H33O5, charge -1, SMILES O=C([O-])CCC[C@H](O)/C=C\C=C\CC[C@H](O)C/C=C\CCCCCO
- H(+) (MNXM1; mnx:PROTON), H, charge 1, SMILES [H+]
- O2 (MNXM735438; chebi:15379), O2, charge 0, SMILES O=O
- NADPH (MNXM738702; chebi:57783), C21H26N7O17P3, charge -4, SMILES NC(=O)C1=CN([C@@H]2O[C@H](COP(=O)([O-])OP(=O)([O-])OC[C@H]3O[C@@H](N4C=NC5=C4N=CN=C5N)[C@H](OP(=O)([O-])[O-])[C@@H]3O)[C@@H](O)[C@H]2O)C=CC1
- NADP(+) (MNXM5; chebi:58349), C21H25N7O17P3, charge -3, SMILES NC(=O)C1=CC=C[N+]([C@@H]2O[C@H](COP(=O)([O-])OP(=O)([O-])OC[C@H]3O[C@@H](N4C=NC5=C4N=CN=C5N)[C@H](OP(=O)([O-])[O-])[C@@H]3O)[C@@H](O)[C@H]2O)=C1
- 10,11-dihydro-20-dihydroxy-LTB4 (MNXM739706; biggM:CE5945), C20H33O6, charge -1, SMILES O=C([O-])CCC[C@@H](O)/C=C\C=C\CC[C@@H](O)C/C=C\CCCCC(O)O
- H2O (WATER; mnx:WATER), H2O, charge 0, SMILES [H]O[H]

The same reaction in each source database:
- BiGG: H2O H2O + Nicotinamide adenine dinucleotide phosphate + 10,11-dihydro-20-dihydroxy-LTB4 = H+ + Nicotinamide adenine dinucleotide phosphate - reduced + O2 O2 + 20-OH-10,11-dihydro-leukotriene B4
- VMH: O2 + h + Nicotinamide adenine dinucleotide phosphate - reduced + 20-OH-10,11-dihydro-leukotriene B4 => Water + Nicotinamide adenine dinucleotide phosphate + 10,11-dihydro-20-dihydroxy-LTB4

Names: Leukotriene-B4 20-Monooxygenase; RE3436

Source identifiers: BiGG RE3436C, BiGG RE3436R, VMH RE3436C, VMH RE3436R
MetaNetX MNXR143344
